L-arginine degradation via ADI pathway in Campylobacter jejuni subsp. doylei (strain ATCC BAA-1458 / RM4099 / 269.97)

Class: Amino-acid degradation

Sub-pathway: carbamoyl phosphate from L-arginine
Step 2 of 2: Ornithine carbamoyltransferase, gene arcB (JJD26997_0795), UniProt A7H345, EC 2.1.3.3
  carbamoyl phosphate + L-ornithine = L-citrulline + phosphate + H(+) [RHEA:19513]
  Location: Cytoplasm
  Evidence for the pathway: by sequence model
